ALAS1: innate immunity interactions
Curated in InnateDB. Organism: Homo sapiens.

ALAS1 interacts with BCL7A (physical association). two hybrid, PMID 25416956
ALAS1 interacts with C2orf42 (physical association). two hybrid, PMID 25416956
ALAS1 interacts with CCHCR1 (physical association). two hybrid, PMID 25416956
ALAS1 interacts with CDC73 (physical association). two hybrid, PMID 25416956
ALAS1 interacts with CERK (physical association). two hybrid, PMID 25416956
ALAS1 interacts with DUSP19 (physical association). two hybrid, PMID 21516116; two hybrid, PMID 25416956
ALAS1 interacts with EP400 (physical association). two hybrid, PMID 21516116; two hybrid, PMID 25416956
ALAS1 interacts with FAM127C (physical association). two hybrid, PMID 25416956
ALAS1 interacts with GNL3L (physical association). two hybrid, PMID 25416956
ALAS1 interacts with KLHL35 (physical association). two hybrid, PMID 25416956
ALAS1 interacts with LONRF1 (physical association). two hybrid, PMID 25416956
ALAS1 interacts with PPL (physical association). two hybrid, PMID 25416956
ALAS1 interacts with SH2D4A (physical association). two hybrid, PMID 25416956
ALAS1 interacts with SNX20 (physical association). two hybrid, PMID 25416956
ALAS1 interacts with TCEA2 (physical association). two hybrid, PMID 25416956
ALAS1 interacts with TEKT4 (physical association). two hybrid, PMID 25416956
ALAS1 interacts with TMSB10 (physical association). two hybrid, PMID 25416956
ALAS1 interacts with TMSB4X (physical association). two hybrid, PMID 25416956
ALAS1 interacts with TMSB4XP1 (physical association). two hybrid, PMID 25416956
ALAS1 interacts with TMSB4XP2 (physical association). two hybrid, PMID 25416956
ALAS1 interacts with TMSB4XP6 (physical association). two hybrid, PMID 25416956
ALAS1 interacts with TTC23 (physical association). two hybrid, PMID 25416956
ALAS1 interacts with USP20 (physical association). two hybrid, PMID 25416956
ALAS1 interacts with WIPF1 (physical association). two hybrid, PMID 25416956
ALAS1 interacts with ZFYVE26 (physical association). two hybrid, PMID 25416956
ALAS1 interacts with ZMAT1 (physical association). two hybrid, PMID 25416956
ALAS1 interacts with ZNF175 (physical association). two hybrid, PMID 25416956
ALAS1 interacts with ZNF564 (physical association). two hybrid, PMID 25416956
POLDIP2 interacts with ALAS1 (physical association). two hybrid, PMID 21516116; two hybrid, PMID 25416956